PI3K/AKT Signaling in Cancer (SBML model, repository LucaSforza/sbml2sim) (part 2 of 2)

Organism: Homo sapiens
Publication: PMID 17604717, PMID 19644473, PMID 21430697, PMID 18079394, PMID 16339315, PMID 17626883, PMID 18317450, PMID 20713702, PMID 19962665, PMID 21478295, PMID 9326929, PMID 10555148, PMID 10866302, PMID 9467011, PMID 18954143, PMID 17611497, PMID 19487573, PMID 20009532
Annotated as: Reactome R-HSA-2219528

Class IA PI3K is a heterodimer of a p85 regulatory subunit (encoded by PIK3R1, PIK3R2 or PIK3R3) and a p110 catalytic subunit (encoded by PIK3CA, PIK3CB or PIK3CD). In the absence of activating signals, the regulatory subunit stabilizes the catalytic subunit while inhibiting its activity. The complex becomes activated when extracellular signals stimulate the phosphorylation of the cytoplasmic domains of transmembrane receptors or receptor-associated proteins. The p85 regulatory subunit binds phosphorylated motifs of activator proteins, which induces a conformational change that relieves p85-mediated inhibition of the p110 catalytic subunit and enables PI3K to phosphorylate PIP2 to form PIP3. The phosphoinositide kinase activity of PI3K is opposed by the phosphoinositide phosphatase activity of PTEN. PIP3 acts as a messenger that recruits PDPK1 (PDK1) and AKT (AKT1, AKT2 or AKT3) to the plasma membrane. PDPK1 also possesses a low affinity for PIP2, so small amounts of PDPK1 are always present at the membrane. Binding of AKT to PIP3 induces a conformational change that enables TORC2 complex to phosphorylate AKT at a conserved serine residue (S473 in AKT1). Phosphorylation at the serine residue enables AKT to bind to PDPK1 and exposes a conserved threonine residue (T308) that is phosphorylated by PDPK1. AKT phosphorylated at both serine and threonine residues dissociates from the plasma membrane and acts as a serine/threonine kinase that phosphorylates a number of cytosolic and nuclear targets involved in regulation of cell metabolism, survival and gene expression. For a recent review, please refer to Manning and Cantley, 2007. Signaling by PI3K/AKT is frequently constitutively activated in cancer. This activation can be via gain-of-function mutations in PI3KCA (encoding catalytic subunit p110alpha), PIK3R1 (encoding regulatory subunit p85alpha) and AKT1. The PI3K/AKT pathway can also be constitutively activated by loss-of-function mutations in tumor suppressor genes such as PTEN. Gain-of-function mutations activate PI3K signaling by diverse mechanisms. Mutations affecting the helical domain of PIK3CA and mutations affecting nSH2 and iSH2 domains of PIK3R1 impair inhibitory interactions between these two subunits while preserving their association. Mutations in the catalytic domain of PIK3CA enable the kinase to achieve an active conformation. PI3K complexes with gain-of-function mutations therefore produce PIP3 and activate downstream AKT in the absence of growth factors (Huang et al. 2007, Zhao et al. 2005, Miled et al. 2007, Horn et al. 2008, Sun et al. 2010, Jaiswal et al. 2009, Zhao and Vogt 2010, Urick et al. 2011). While AKT1 gene copy number, expression level and phosphorylation are often increased in cancer, only one low frequency point mutation has been repeatedly reported in cancer and functionally studied. This mutation represents a substitution of a glutamic acid residue with lysine at position 17 of AKT1, and acts by enabling AKT1 to bind PIP2. PIP2-bound AKT1 is phosphorylated by TORC2 complex and by PDPK1 that is always present at the plasma membrane, due to low affinity for PIP2. Therefore, E17K substitution abrogates the need for PI3K in AKT1 activation (Carpten et al. 2007, Landgraf et al. 2008). Loss-of-function mutations affecting the phosphatase domain of PTEN are frequently found in sporadic cancers (Kong et al. 1997, Lee et al. 1999, Han et al. 2000), as well as in PTEN hamartoma tumor syndromes (PHTS) (Marsh et al. 1998). PTEN can also be inactivated by gene deletion or epigenetic silencing, or indirectly by overexpression of microRNAs that target PTEN mRNA (Huse et al. 2009). Cells with deficient PTEN function have increased levels of PIP3, and therefore increased AKT activity. For a recent review, please refer to Hollander et al. 2011. Because of their clear involvement in human cancers, PI3K and AKT are targets of considerable interest in the development of small molecule inhibitors. Although none of the currently available inhibitors display preference for mutant variants of PIK3CA or AKT, several inhibitors targeting the wild-type kinases are undergoing clinical trials. These include dual PI3K/mTOR inhibitors, class I PI3K inhibitors, pan-PI3K inhibitors, and pan-AKT inhibitors. While none have yet been approved for clinical use, these agents show promise for future therapeutics. In addition, isoform-specific PI3K and AKT inhibitors are currently being developed, and may provide more specific treatments along with reduced side-effects. For a recent review, please refer to Liu et al. 2009.


Reactions
1. AKT1 E17K mutant phosphorylates MDM2: 2 ATP [cytosol] [cytosol] + MDM2 [cytosol] [cytosol] => p-S166,S188-MDM2 [cytosol] [cytosol] + 2 ADP [cytosol] [cytosol]
   catalyst: p-T308,S473-AKT1 E17K [cytosol] [cytosol]
   Reactome R-HSA-2399981, GO:0004674, EC 2.7.11.1, EC 2.7.11.28, EC 2.7.11.29, EC 2.7.11.3, EC 2.7.11.9, DOID:162, PMID 11715018, PMID 15169778, PMID 15527798
   AKT1 E17K gain-of-function mutant is expected to phosphorylate MDM2, like the wild-type AKT (Zhou et al. 2001, Feng et al. 2004, Milne et al. 2004), but this has not been experimentally tested.
2. AKT1 E17K mutant phosphorylates RSK: 2 ATP [nucleoplasm] [nucleoplasm] + RPS6KB2 [nucleoplasm] [nucleoplasm] => 2 ADP [nucleoplasm] [nucleoplasm] + p-S15,S356-RPS6KB2 [nucleoplasm] [nucleoplasm]
   catalyst: p-T308,S473-AKT1 E17K [nucleoplasm] [nucleoplasm]
   Reactome R-HSA-2399999, GO:0004674, EC 2.7.11.1, EC 2.7.11.28, EC 2.7.11.29, EC 2.7.11.3, EC 2.7.11.9, DOID:162, PMID 10490848
   AKT1 E17K gain-of-function mutant is expected to phosphorylate ribosomal protein S6 kinase beta-2, like the wild-type AKT (Koh et al. 1999), but this has not been experimentally tested.
3. PTEN cancer mutants do not dephosphorylate PIP3: PI(3,4,5)P3 [plasma membrane] [plasma membrane] + H2O [cytosol] [cytosol] => (nothing)
   catalyst: PTEN Mutants [cytosol] [cytosol]
   Reactome R-HSA-2317387, GO:0016314, EC 3.1.3.67, DOID:162, PMID 21430697, PMID 8128219, PMID 10555148, PMID 10866302, PMID 11948419, PMID 9326929
   One of the functions of PTEN is to act as a phosphoinositide phosphatase that catalyzes dephosphorylation of PIP3 into PIP2. PTEN thus reduces the amount of available PIP3, counteracting PI3K activity and downregulating AKT signaling. PTEN is frequently targeted by loss of function mutations in cancer and in familial cancer syndromes known as PTHS (PTEN hamartoma tumor syndromes, a collection of diseases including Cowden syndrome, Bannayan-Riley-Ruvalcaba syndrome, and Lhermitte-Duclos disease). Some PTEN loss-of-function variants are also found in autism spectrum disorder patients. For a recent review of PTEN involvement in cancer, please refer to Hollander et al. 2011. The majority of missense mutations that impair phosphoinositide phosphatase activity of PTEN cluster in exon 5 of PTEN g
4. AKT inhibitors block AKT membrane recruitment: AKT inhibitors [cytosol] [cytosol] + AKT/AKT1 E17K mutant [cytosol] [cytosol] => AKT inhibitors:AKT [cytosol] [cytosol]
   Reactome R-HSA-2400010, DOID:162, PMID 14617782, PMID 22025163, PMID 20489726, PMID 19644473
   AKT inhibitors bind AKT and prevent its association with the membrane, thereby blocking AKT activation (Kondapaka et al. 2003, Yap et al. 2011, Berndt et al. 2010). AKT inhibitors annotated here target all AKT isoforms (AKT1, AKT2 and AKT3). None of the annotated inhibitors are AKT E17K mutant specific and none of them have been approved for clinical use. For a recent review, please refer to Liu et al. 2009.
5. PDPK1 phosphorylates AKT1 E17K mutant: ATP [cytosol] [cytosol] + PDPK1:p-S473-AKT1 E17K mutant:PIP2 [plasma membrane] [plasma membrane] => p-T308,S473-AKT1 E17K [cytosol] [cytosol] + ADP [cytosol] [cytosol] + PDPK1:PIP2 [plasma membrane] [plasma membrane]
   catalyst: PDPK1:p-S473-AKT1 E17K mutant:PIP2 [plasma membrane] [plasma membrane]
   Reactome R-HSA-2243942, GO:0004674, EC 2.7.11.1, EC 2.7.11.28, EC 2.7.11.29, EC 2.7.11.3, EC 2.7.11.9, DOID:1612, PMID 17611497, PMID 18954143, PMID 9895304
   PIP2-bound AKT1 E17K mutant is constitutively phosphorylated on threonine residue T308 (Carpten et al. 2007, Landgraf et al. 2008), presumably by PIP2-bound PDPK1 (Currie et al. 1999).
6. AKT1 E17K mutant is phosphorylated by TORC2 complex: AKT1 E17K mutant:PIP2 [plasma membrane] [plasma membrane] + ATP [cytosol] [cytosol] => ADP [cytosol] [cytosol] + p-S473-AKT1 E17K mutant:PIP2 [plasma membrane] [plasma membrane]
   catalyst: TORC2 complex [cytosol] [cytosol]
   Reactome R-HSA-2243938, GO:0004674, EC 2.7.11.1, EC 2.7.11.28, EC 2.7.11.29, EC 2.7.11.3, EC 2.7.11.9, DOID:162, PMID 17611497, PMID 18954143
   PIP2-binding AKT1 E17K mutants are anchored to the plasma membrane in the absence of PI3K activity and are constitutively phosphorylated on serine S473, presumably by the TORC2 complex (Carpten et al. 2007, Landgraf et al. 2008).
7. AKT1 E17K mutant phosphorylates AKT1S1 (PRAS40): 2 ATP [cytosol] [cytosol] + AKT1S1 [cytosol] [cytosol] => 2 ADP [cytosol] [cytosol] + p-S183,T246-AKT1S1 [cytosol] [cytosol]
   catalyst: p-T308,S473-AKT1 E17K [cytosol] [cytosol]
   Reactome R-HSA-2399977, GO:0004674, EC 2.7.11.1, EC 2.7.11.28, EC 2.7.11.29, EC 2.7.11.3, EC 2.7.11.9, DOID:162, PMID 12524439
   AKT1 E17K gain-of-function mutant is expected to phosphorylate AKT1S1 (PRAS40), like the wild-type AKT (Kovacina et al. 2003), but this has not been experimentally tested.
8. AKT1 E17K mutant translocates to the nucleus: p-T308,S473-AKT1 E17K [cytosol] [cytosol] => p-T308,S473-AKT1 E17K [nucleoplasm] [nucleoplasm]
   Reactome R-HSA-2399997, DOID:162, PMID 12767043
   AKT1 E17K gain-of-function mutant is expected to translocate to the nucleus, like the wild-type AKT (Borgatti et al. 2003), but this has not been directly experimentally tested.
9. AKT1 E17K mutant phosphorylates forkhead box transcription factors: FOXO1,FOXO3,FOXO4,(FOXO6) [nucleoplasm] [nucleoplasm] + 3 ATP [nucleoplasm] [nucleoplasm] => p-T24,S256,S319-FOXO1,p-T32,S253,S315-FOXO3,p-T32,S197,S262-FOXO4,(p-T26,S184-FOXO6) [nucleoplasm] [nucleoplasm] + 3 ADP [nucleoplasm] [nucleoplasm]
   catalyst: p-T308,S473-AKT1 E17K [nucleoplasm] [nucleoplasm]
   Reactome R-HSA-2399992, GO:0004674, EC 2.7.11.1, EC 2.7.11.28, EC 2.7.11.29, EC 2.7.11.3, EC 2.7.11.9, DOID:162, PMID 17611497, PMID 10358075, PMID 10102273, PMID 16272144
   AKT1 E17K gain-of-function mutant phosphorylates FOXO3 (Carpten et al. 2007), and is expected to phosphorylate other forkhead box transcription factor family members, FOXO1 and FOXO4, and possibly FOXO6, like the wild-type AKT (Brunet et al. 1999, Rena et al. 1999, Matsuzaki et al. 2005), but this has not been experimentally tested.
10. AKT1 E17K mutant phosphorylates caspase-9: ATP [cytosol] [cytosol] + CASP9(1-416) [cytosol] [cytosol] => ADP [cytosol] [cytosol] + p-S196-CASP9(1-416) [cytosol] [cytosol]
   catalyst: p-T308,S473-AKT1 E17K [cytosol] [cytosol]
   Reactome R-HSA-2399985, GO:0004674, EC 2.7.11.1, EC 2.7.11.28, EC 2.7.11.29, EC 2.7.11.3, EC 2.7.11.9, DOID:162, PMID 9812896
   AKT1 E17K gain-of-function mutant is expected to phosphorylate caspase-9 (CASP9), like the wild-type AKT (Cardone et al. 1998), but this has not been experimentally tested.
11. AKT1 E17K mutant phosphorylates NR4A1 (NUR77): ATP [nucleoplasm] [nucleoplasm] + NR4A1 [nucleoplasm] [nucleoplasm] => ADP [nucleoplasm] [nucleoplasm] + p-S351-NR4A1 [nucleoplasm] [nucleoplasm]
   catalyst: p-T308,S473-AKT1 E17K [nucleoplasm] [nucleoplasm]
   Reactome R-HSA-2399988, GO:0004674, EC 2.7.11.1, EC 2.7.11.28, EC 2.7.11.29, EC 2.7.11.3, EC 2.7.11.9, DOID:162, PMID 11274386
   AKT1 E17K gain-of-function mutant is expected to phosphorylate NR4A1, like the wild-type AKT (Pekarsky et al. 2001), but this has not been experimentally tested.
12. AKT1 E17K mutant phosphorylates BAD: BAD [cytosol] [cytosol] + ATP [cytosol] [cytosol] => ADP [cytosol] [cytosol] + p-S99-BAD [cytosol] [cytosol]
   catalyst: p-T308,S473-AKT1 E17K [cytosol] [cytosol]
   Reactome R-HSA-2399941, GO:0004674, EC 2.7.11.1, EC 2.7.11.28, EC 2.7.11.29, EC 2.7.11.3, EC 2.7.11.9, DOID:162, PMID 20440266, PMID 9381178
   AKT1 E17K gain-of-function mutant phosphorylates BAD (Guo et al. 2010). AKT-mediated BAD phosphorylation inactivates BAD, thereby preventing BAD-mediated apoptosis (Del Peso et al. 1997).
13. AKT1 E17K mutant binds PIP2: AKT1 E17K [cytosol] [cytosol] + PI(4,5)P2 [plasma membrane] [plasma membrane] => AKT1 E17K mutant:PIP2 [plasma membrane] [plasma membrane]
   Reactome R-HSA-2219536, DOID:1612, DOID:162, DOID:5672, DOID:2394, PMID 17611497, PMID 18954143
   Substitution of glutamic acid with lysine at position 17 of AKT1 results in constitutive plasma membrane localization of AKT1, independent of PI3K activity and PIP3 generation (Carpten et al. 2007). This constitutive plasma membrane targeting of AKT1 E17K mutant is due to an increased affinity for PIP2 (Landgraf et al. 2008).
14. AKT1 E17K mutant phosphorylates GSK3: ATP [cytosol] [cytosol] + GSK3 [cytosol] [cytosol] => ADP [cytosol] [cytosol] + p-S9/21-GSK3 [cytosol] [cytosol]
   catalyst: p-T308,S473-AKT1 E17K [cytosol] [cytosol]
   Reactome R-HSA-2399966, GO:0004674, EC 2.7.11.1, EC 2.7.11.28, EC 2.7.11.29, EC 2.7.11.3, EC 2.7.11.9, DOID:162, PMID 18256540, PMID 12668767, PMID 9478990
   AKT1 E17K gain-of-function mutant preserves the ability to phosphorylate GSK3 (Malanga et al. 2008). AKT-mediated phosphorylation inactivates GSK3 and enables WNT-independent stabilization of beta-catenin (CTNNB1) (Haq et al. 2003). AKT-mediated inactivation of GSK3 also triggers changes in glucose metabolism (Ueki et al. 1997).
15. AKT1 E17K mutant phosphorylates CREB1: ATP [nucleoplasm] [nucleoplasm] + CREB1 [nucleoplasm] [nucleoplasm] => ADP [nucleoplasm] [nucleoplasm] + p-S133-CREB1 [nucleoplasm] [nucleoplasm]
   catalyst: p-T308,S473-AKT1 E17K [nucleoplasm] [nucleoplasm]
   Reactome R-HSA-2399996, GO:0004674, EC 2.7.11.1, EC 2.7.11.28, EC 2.7.11.29, EC 2.7.11.3, EC 2.7.11.9, DOID:162, PMID 9829964
   AKT1 E17K gain-of-function mutant is expected to phosphorylate CREB1, like the wild-type AKT (Du et al. 1998), but this has not been experimentally tested.
16. AKT1 E17K mutant phosphorylates CHUK (IKKalpha): CHUK [cytosol] [cytosol] + ATP [cytosol] [cytosol] => ADP [cytosol] [cytosol] + p-T23-CHUK [cytosol] [cytosol]
   catalyst: p-T308,S473-AKT1 E17K [cytosol] [cytosol]
   Reactome R-HSA-2400001, GO:0004674, EC 2.7.11.1, EC 2.7.11.28, EC 2.7.11.29, EC 2.7.11.3, EC 2.7.11.9, DOID:162, PMID 10485710
   AKT1 E17K gain-of-function mutant is expected to phosphorylate CHUK (IKKalpha), like the wild-type AKT (Ozes et al. 1999), but this has not been experimentally tested.
17. PIP2-bound p-S473-AKT1 mutant binds PIP2-bound PDPK1: PDPK1:PIP2 [plasma membrane] [plasma membrane] + p-S473-AKT1 E17K mutant:PIP2 [plasma membrane] [plasma membrane] => PDPK1:p-S473-AKT1 E17K mutant:PIP2 [plasma membrane] [plasma membrane]
   Reactome R-HSA-2243937, DOID:1612, DOID:162, DOID:5672, DOID:2394, PMID 17611497, PMID 18954143, PMID 9895304
   A portion of PDPK1 (PDK1) is anchored to the plasma membrane in the absence of PI3K activity through PIP2 binding (Currie et al. 1999). This PIP2-bound PDPK1 is able to bind and phosphorylate PIP2-bound AKT E17K mutants (Carpten et al. 2007, Landgraf et al. 2008) phosphorylated on serine residue S473.
18. AKT1 E17K mutant phosphorylates p21Cip1 and p27Kip1: ATP [cytosol] [cytosol] + CDKN1A,CDKN1B [cytosol] [cytosol] => ADP [cytosol] [cytosol] + p-T-CDKN1A/B [cytosol] [cytosol]
   catalyst: p-T308,S473-AKT1 E17K [cytosol] [cytosol]
   Reactome R-HSA-2399969, GO:0004674, EC 2.7.11.1, EC 2.7.11.28, EC 2.7.11.29, EC 2.7.11.3, EC 2.7.11.9, DOID:162, PMID 12244303, PMID 18256540
   AKT1 E17K gain-of-function mutant preserves the ability to phosphorylate CDKN1B i.e. p27Kip1 (Malanga et al. 2008) and is expected to phosphorylate CDKN1A i.e. p21Cip1, like the wild-type AKT (Viglietto et al. 2002), although this has not been experimentally tested.
19. AKT1 E17K mutant phosphorylates TSC2, inhibiting it: TSC2 [cytosol] [cytosol] + 2 ATP [cytosol] [cytosol] => 2 ADP [cytosol] [cytosol] + p-S939,T1462-TSC2 [cytosol] [cytosol]
   catalyst: p-T308,S473-AKT1 E17K [cytosol] [cytosol]
   Reactome R-HSA-2399982, GO:0004674, EC 2.7.11.1, EC 2.7.11.28, EC 2.7.11.29, EC 2.7.11.3, EC 2.7.11.9, DOID:162, PMID 12172553, PMID 12150915
   AKT1 E17K gain-of-function mutant is expected to phosphorylate TSC2 and inhibit it, like the wild-type AKT (Inoki et al. 2002, Manning et al. 2002), but this has not been experimentally tested.
20. PI3K inhibitors block PI3K catalytic activity: PI3K/mutant PI3K inhibitors [cytosol] [cytosol] + PI3K mutants,Activator:PI3K [plasma membrane] [plasma membrane] => PI3K Inhibitors:PI3K [cytosol] [cytosol]
   Reactome R-HSA-2400009, DOID:162, PMID 18829560, PMID 18606717, PMID 22188813, PMID 21976531, PMID 21317208, PMID 21368164
   A variety of inhibitors capable of blocking the phosphoinositide kinase activity of PI3K have been developed. These inhibitors display differential selectivity and inhibit kinase activity of their substrates by distinct mechanisms. For example, the first-generation PI3K inhibitor wortmannin (Wymann et al. 1996) covalently and irreversibly binds all classes of PI3K enzymes, as well as other kinases including mTOR, at a residue critical for catalytic activity. Although wortmannin is precluded from in vivo and clinical use due to its toxicity, it has proven to be a useful tool for in vitro laboratory studies. Newer inhibitors, such as BEZ235, are currently being investigated in Phase I clinical trials. BEZ235 is a dual pan-class I PI3K/mTOR inhibitor that blocks kinase activity by binding com
21. PI3K gain of function mutants phosphorylate PIP2 to PIP3: PI(4,5)P2 [plasma membrane] [plasma membrane] + ATP [cytosol] [cytosol] => PI(3,4,5)P3 [plasma membrane] [plasma membrane] + ADP [cytosol] [cytosol]
   catalyst: PI3K mutants [plasma membrane] [plasma membrane]
   Reactome R-HSA-2394007, GO:0046934, EC 2.7.1.153, DOID:162, PMID 19805105, PMID 18079394, PMID 16339315, PMID 17626883, PMID 18317450, PMID 22120714
   Constitutively active PI3K complex produces PIP3 in the absence of growth stimuli, resulting in aberrant activation of downstream AKT signaling that positively regulates cell growth and survival. The PIK3CA gene, encoding the catalytic subunit of PI3K (p110alpha), is one of the most frequently mutated oncogenes in cancer. Hotspot mutations are found in the helical domain and kinase domain of PIK3CA, with the most frequent mutations being E545K substitution in the helical domain and H1047R substitution in the kinase domain. The oncogenic PIK3CA mutants annotated here preserve their ability to bind PIK3R1 (p85alpha) regulatory subunit, but are constitutively active either because the inhibitory interactions with PIK3R1 are relieved, or because the conformation of the catalytic domain is chan